MNXR111906: homotrypanothione:NADP+ oxidoreductase

Reaction: Homotrypanothione disulfide (MNXM11829) + H(+) (MNXM1) + NADPH (MNXM738702) = Homotrypanothione (MNXM5786) + NADP(+) (MNXM5)
Mass and charge balanced.
Compounds:
- Homotrypanothione disulfide (MNXM11829; chebi:80573), C28H49N9O10S2, charge 0, SMILES N[C@@H](CCC(=O)N[C@H]1CSSC[C@H](NC(=O)CC[C@H](N)C(=O)O)C(=O)NCC(=O)NCCCNCCCCCNC(=O)CNC1=O)C(=O)O
- H(+) (MNXM1; mnx:PROTON), H, charge 1, SMILES [H+]
- NADPH (MNXM738702; chebi:57783), C21H26N7O17P3, charge -4, SMILES NC(=O)C1=CN([C@@H]2O[C@H](COP(=O)([O-])OP(=O)([O-])OC[C@H]3O[C@@H](N4C=NC5=C4N=CN=C5N)[C@H](OP(=O)([O-])[O-])[C@@H]3O)[C@@H](O)[C@H]2O)C=CC1
- Homotrypanothione (MNXM5786; chebi:80572), C28H51N9O10S2, charge 0, SMILES N[C@@H](CCC(=O)N[C@@H](CS)C(=O)NCC(=O)NCCCCCNCCCNC(=O)CNC(=O)[C@H](CS)NC(=O)CC[C@H](N)C(=O)O)C(=O)O
- NADP(+) (MNXM5; chebi:58349), C21H25N7O17P3, charge -3, SMILES NC(=O)C1=CC=C[N+]([C@@H]2O[C@H](COP(=O)([O-])OP(=O)([O-])OC[C@H]3O[C@@H](N4C=NC5=C4N=CN=C5N)[C@H](OP(=O)([O-])[O-])[C@@H]3O)[C@@H](O)[C@H]2O)=C1
EC numbers: 1.8.1.12 (trypanothione-disulfide reductase)

The same reaction in each source database:
- KEGG R08357 (homotrypanothione:NADP+ oxidoreductase): Homotrypanothione + NADP+ <=> Homotrypanothione disulfide + NADPH + H+
- ModelSEED rxn12047 (homotrypanothione:NADP+ oxidoreductase; R08357): NADP + Homotrypanothione = NADPH + H+ + Homotrypanothione disulfide
